Pantothenate and CoA biosynthesis and beta-Alanine metabolism in Kluyveromyces lactis NRRL Y-1140
Subsystem of OptFlux repository model iOD907, a genome-scale metabolic model of Kluyveromyces lactis NRRL Y-1140. It holds 2 reactions and 2 genes.

1. R00489 C3 (L-Aspartate=>beta-Alanine+CO2), EC 4.1.1.11, 4.1.1.15
   C00049 L-Aspartate -> C00099 beta-Alanine + C00011 CO2  (cytoplasmic)
   Genes: GAD1_KLULA_KLLA0C14432g
   KEGG R00489

2. R02473 C3 (ATP+(R)-Pantoate+beta-Alanine=>AMP+Diphosphate+Pantothenate), EC 6.3.2.1
   C00522 (R)-Pantoate + C00099 beta-Alanine + C00002 ATP -> C00013 Diphosphate + C00020 AMP + C00864 Pantothenate  (cytoplasmic)
   Genes: PAN6_KLULA_KLLA0E12981g
   KEGG R02473